aeroplysinin I
Homo sapiens, Comparative Toxicogenomics Database, MeSH C042151

Aeroplysinin I results in decreased expression of protein:
- AXIN2, CCND1, CTNNB1, MYC (PMID 27120392)

Aeroplysinin I results in increased cleavage of protein:
- PARP1 (PMID 27120392)

Interactions in context:
- aeroplysinin I results in increased cleavage of and results in increased activity of CASP3 protein (PMID 27120392)

Effects on cell and tissue processes:
- aeroplysinin I results in increased apoptotic process, in Colon, Cell Line, Tumor (PMID 27120392)
- aeroplysinin I results in decreased cell population proliferation, in Colon, Cell Line, Tumor (PMID 27120392)
